GNA15: pathway-derived functional interactions
Reactome functional interaction network. Organism: Homo sapiens.

- GNA15 acts on [activation, catalysis] MAPK14, PLCG1.
- GNA15 acts on [activation] ARF6, MAPK8, TRPC6.
- GNA15 acts on [catalysis, same complex, shared input] GNB1, GNG2.
- GNA15 acts on [catalysis] PLCG2.
- GNA15 acts on and is acted on by [activation, catalysis, same complex, shared input] PLCB1, PLCB2, PLCB3.
- GNA15 acts on and is acted on by [catalysis, same complex, shared input] OPRM1, PDYN, PLCB4, POMC.
- GNA15 acts on and is acted on by [catalysis, shared input] GNA11, GNA14, GNAQ.
- GNA15 inhibits (-) [inhibition] ARR3, ARRB2.
- GNA15 inhibits (-) and is acted on by [activation, inhibition] DNM1.
- GNA15 inhibits and is inhibited by (-) [inhibition, same complex, shared input] TBXA2R.
- GNA15 is acted on by [activation, catalysis, same complex, shared input] F2RL3.
- GNA15 is acted on by [activation, same complex, shared input] F2R, LPAR2, LPAR3, RGS18, RGS19, RGS2, RGS3.
- GNA15 is acted on by [activation] ESR1, ESR2, PRKACA.
- GNA15 is acted on by [catalysis, same complex, shared input] CYSLTR1, CYSLTR2, F2RL2.
- GNA15 is acted on by [expression control] NFKB1, STAT3.
- GNA15 is functionally linked, without direction, to [same complex, shared input] ADRA1A, ADRA1B, ADRA1D, AGT, AGTR1, ANXA1, APP, ARHGEF25, AVP, AVPR1A, AVPR1B, BDKRB1, BDKRB2, BTK, CASR, CCK, CCKAR, CCKBR, CCL18, CCL20, CCL21, CCL23, CCL26, CCL27, CHRM1, CHRM3, CHRM5, CX3CL1, CXCR2, EDN1, EDN2, EDN3, EDNRA, EDNRB, F2, F2RL1, FFAR1, FFAR2, FFAR3, FFAR4, FPR2, GAST, GCG, GCGR, GHRL, GHSR, GNB2, GNB3, GNB4, GNRH1, GNRH2, GNRHR, GNRHR2, GPR132, GPR143, GPR17, GPR39, GPR4, GPR65, GPR68, GPRC6A, GRK2, GRK5, GRM1, GRM5, GRP, GRPR, HCRT, HCRTR1, HCRTR2, HRH1, HTR2A, HTR2B, HTR2C, KALRN, KISS1, KISS1R, KNG1, LPAR1, LPAR4, LPAR5, LPAR6, LTB4R, LTB4R2, MCHR1, MCHR2, MLN, MLNR, MT-RNR2, NHERF1, NMB, NMBR, NMS, NMU, NMUR1, NMUR2, NPFF, NPFFR1, NPFFR2, NPS, NPSR1, NTS, NTSR1, NTSR2, OPN4, OXT, OXTR, P2RY1, P2RY10, P2RY11, P2RY2, P2RY6, PIK3CA, PIK3R1, PMCH, PROK1, PROK2, PROKR1, PROKR2, PTAFR, PTGER1, PTGFR, QRFP, QRFPR, RGS1, RGS16, RGS17, RGS21, RGS4, RGS5, S1PR2, S1PR3, SAA1, TAC1, TAC3, TACR1, TACR2, TACR3, TRH, TRHR, TRIO, UTS2, UTS2B, UTS2R, XCL1, XCL2, XCR1.
- GNA15 is functionally linked, without direction, to [same complex] C5AR1, CCR1, CCR10, CCR4, CCR6, CCR7, CCR8, CXCR4, CXCR6, GNB5, GNG10, GNG12, GNG13, GNG3, GNG4, GNG5, GNG7, GNG8.
- GNA15 is functionally linked, without direction, to [same reaction] RAC1.
- GNA15 is functionally linked, without direction, to [shared input] CXCL8, CXCR1, PDCL.
- GNA15 is inhibited by (-) [inhibition, same complex, shared input] RGS13.